EC 3.1.2.32: 2-aminobenzoylacetyl-CoA thioesterase (BRENDA)
KEGG pathways: Butanoate metabolism
MetaCyc pathways: 2-heptyl-3-hydroxy-4(1H)-quinolone biosynthesis; isopropanol biosynthesis (engineered)
BRENDA pathways: tryptophan metabolism

Protein in Pseudomonas aeruginosa: pqsE (P20581) [Zender 2016, Yu 2009]; A0A0H2Z6F6 [Drees 2015, Folch 2013]
Natural substrates and products in Pseudomonas aeruginosa: 2-aminobenzoylacetyl-CoA + H2O -> 2-aminobenzoylacetate + CoA [Drees 2015]; no substrates: anthraniloyl-CoA (or benzoyl-CoA), malonyl-CoA and octanoyl-CoA [Drees 2015]
Substrates and products in Pseudomonas aeruginosa: 2-aminobenzoylacetyl-CoA + H2O -> 2-aminobenzoylacetate + CoA [Yu 2009]; the enzyme slowly hydrolyzes phosphodiesters including single- and double-strandedDNA as well as mRNA and also the thioester S-(4-nitrobenzoyl)mercaptoethane. No substrates: acetyl-CoA, malonyl-CoA, benzoyl-CoA, L-lactoylglutathione [Yu 2009]; S-(4-nitrobenzoyl)mercaptoethane + H2O -> 4-nitrobenzoate + mercaptoethane [Yu 2009]; acetoacetyl-CoA + H2O -> 3-oxobutanoic acid + CoA [Drees 2015]; cysteamine S-phosphate + H2O -> cysteamine + phosphate [Drees 2015]; S-ethyl-acetothioacetate + H2O -> 3-oxobutanoic acid + thioethanol [Drees 2015]
Metals and ions in Pseudomonas aeruginosa: Co2+ (9.7fold stimulation of EDTA-treated protein) [Yu 2009]; Fe2+ (3.3fold stimulation of EDTA-treated protein. Protein has a Fe(II)Fe(III) center in the active site, crystallization data) [Yu 2009]; Mn2+ (7.9fold stimulation of EDTA-treated protein) [Yu 2009]; Ni2+ (1.9fold stimulation of EDTA-treated protein) [Yu 2009]
Inhibitors (-) in Pseudomonas aeruginosa: 2-(1H-pyrrol-1-yl)benzoic acid (compound binds to the active center, presence does not affect the levels of the PqsE-regulated virulence factor pyocyanin) [Zender 2016]; 2-(pyridin-3-yl)benzoic acid (compound binds to the active center, presence does not affect the levels of the PqsE-regulated virulence factor pyocyanin) [Zender 2016]; 2-aminobenzoylacetate (compound binds to the active center, presence does not affect the levels of the PqsE-regulated virulence factor pyocyanin) [Zender 2016]; 3-methylthiophene-2-carboxylic acid (compound binds to the active center, presence does not affect the levels of the PqsE-regulated virulence factor pyocyanin) [Zender 2016]
IC50 in Pseudomonas aeruginosa: 0.025 mM for 2-(pyridin-3-yl)benzoic acid (pH 8.5, 21°C) [Zender 2016]; 0.04 mM for 3-methylthiophene-2-carboxylic acid (pH 8.5, 21°C) [Zender 2016]; 0.155 mM for 2-(1H-pyrrol-1-yl)benzoic acid (pH 8.5, 21°C) [Zender 2016]
KM in Pseudomonas aeruginosa: 0.013 mM for S-(4-nitrobenzoyl)mercaptoethane (mutant E182A, pH 8.5, 25°C, presence of Mn2+) [Yu 2009]; 0.014 mM for S-(4-nitrobenzoyl)mercaptoethane (wild-type, pH 8.5, 25°C, presence of Mn2+) [Yu 2009]; 0.8 mM for cysteamine S-phosphate (pH 8.2, 30°C) [Drees 2015]; 2.5 mM for acetoacetyl-CoA (pH 8.2, 30°C) [Drees 2015]; 4.4 mM for S-ethyl-acetothioacetate (pH 8.2, 30°C) [Drees 2015]
kcat in Pseudomonas aeruginosa: 0.003 s-1 for S-(4-nitrobenzoyl)mercaptoethane (mutant E182A, pH 8.5, 25°C, presence of Mn2+) [Yu 2009]; 0.12 s-1 for S-(4-nitrobenzoyl)mercaptoethane (wild-type, pH 8.5, 25°C, presence of Mn2+) [Yu 2009]; 0.022 s-1 for cysteamine S-phosphate (pH 8.2, 30°C) [Drees 2015]; 0.36 s-1 for acetoacetyl-CoA (pH 8.2, 30°C) [Drees 2015]; 0.85 s-1 for S-ethyl-acetothioacetate (pH 8.2, 30°C) [Drees 2015]
Function in Pseudomonas aeruginosa: physiological function (enzyme is part of the quinolone signal pathway. The regulatory function of PqsE is not linked to its thioesterase activity and must be encoded outside of the active center) [Zender 2016]; physiological function (in biosynthesis of the alkylquinolones 2-heptyl-3-hydroxy-4(1H)-quinolone and 2-heptyl-4(1H)-quinolone, PqsE acts as thioesterase, hydrolyzing the biosynthetic intermediate 2-aminobenzoylacetyl-coenzyme A to form 2-aminobenzoylacetate, the precursor of 2-heptyl-4(1H)-quinolone and 2-aminoacetophenone. The role of PqsE can be taken over to some extent by the broad-specificity thioesterase TesB. A pqsE mutant produces increased levels of 2,4-dihydroxyquinoline, resulting from intramolecular cyclization of 2-aminobenzoylacetyl-coenzyme A) [Drees 2015]; physiological function (the active site of the enzyme involves residues that extend further into the hydrophobic core of the protein, advocating for a lid-like movement of the two terminal helices. A unique C-terminal alpha-helical motif is important for the molecular function) [Folch 2013]
Variants in Pseudomonas aeruginosa: E182A (significant decrease in kcat value for S-(4-nitrobenzoyl)mercaptoethane) [Yu 2009]; D130A (mutant in KH-like motif, pyocyanin production 0.2 mg/l compared with 6.2 mg/l for wild-type) [Folch 2013]; D178A (active site mutant, pyocyanin production 0.1 mg/l compared with 6.2 mg/l for wild-type) [Folch 2013]; D73A (active site mutant, pyocyanin production 4.1 mg/l compared with 6.2 mg/l for wild-type) [Folch 2013]; E182A (active site mutant, pyocyanin production 1.2 mg/l compared with 6.2 mg/l for wild-type) [Folch 2013]; F195A (active site mutant, pyocyanin production 0.8 mg/l compared with 6.2 mg/l for wild-type) [Folch 2013]; F276A (active site mutant, pyocyanin production 0.1 mg/l compared with 6.2 mg/l for wild-type) [Folch 2013]; H159A (active site mutant, pyocyanin production 0.1 mg/l compared with 6.2 mg/l for wild-type) [Folch 2013]; H221A (active site mutant, pyocyanin production 1.1 mg/l compared with 6.2 mg/l for wild-type) [Folch 2013]; H282A (C-terminal alpha-helix mutant, pyocyanin production 0.4 mg/l compared with 6.2 mg/l for wild-type) [Folch 2013]; H69A (active site mutant, pyocyanin production 0.1 mg/l compared with 6.2 mg/l for wild-type) [Folch 2013]; H71A (active site mutant, pyocyanin production 2.7 mg/l compared with 6.2 mg/l for wild-type) [Folch 2013]; H74A (active site mutant, pyocyanin production 3.5 mg/l compared with 6.2 mg/l for wild-type) [Folch 2013]; K101A (mutant in KH-like motif, pyocyanin production 4.4 mg/l compared with 6.2 mg/l for wild-type) [Folch 2013]; L193A (active site mutant, pyocyanin production 4.7 mg/l compared with 6.2 mg/l for wild-type) [Folch 2013]; L248A (C-terminal alpha-helix mutant, pyocyanin production 4.1 mg/l compared with 6.2 mg/l for wild-type) [Folch 2013]; L261A (C-terminal alpha-helix mutant, pyocyanin production 0.2 mg/l compared with 6.2 mg/l for wild-type) [Folch 2013]; L277A (active site mutant, pyocyanin production 4.5 mg/l compared with 6.2 mg/l for wild-type) [Folch 2013]; L290A (C-terminal alpha-helix mutant, pyocyanin production 0.1 mg/l compared with 6.2 mg/l for wild-type) [Folch 2013]; M286A (C-terminal alpha-helix mutant, pyocyanin production 0.1 mg/l compared with 6.2 mg/l for wild-type) [Folch 2013]; Q272A (active site mutant, pyocyanin production 1.4 mg/l compared with 6.2 mg/l for wild-type) [Folch 2013]; R107A (mutant in KH-like motif, pyocyanin production 4.0 mg/l compared with 6.2 mg/l for wild-type) [Folch 2013]; R111A (mutant in KH-like motif, pyocyanin production 0.3 mg/l compared with 6.2 mg/l for wild-type) [Folch 2013]
Variants in Pseudomonas aeruginosa: R288A (active site mutant, pyocyanin production 5.2 mg/l compared with 6.2 mg/l for wild-type) [Folch 2013]; R95A (mutant in KH-like motif, pyocyanin production 5.1 mg/l compared with 6.2 mg/l for wild-type) [Folch 2013]; S273A (active site mutant, pyocyanin production 0.1 mg/l compared with 6.2 mg/l for wild-type) [Folch 2013]; S285A (active site mutant, pyocyanin production 5.0 mg/l compared with 6.2 mg/l for wild-type) [Folch 2013]; S285W (active site mutant, pyocyanin production 5.6 mg/l compared with 6.2 mg/l for wild-type) [Folch 2013]; W269A (C-terminal alpha-helix mutant, pyocyanin production 0.1 mg/l compared with 6.2 mg/l for wild-type) [Folch 2013]
Crystal structure in Pseudomonas aeruginosa: in complex with inhibitors 2-aminobenzoylacetate, 2-(pyridin-3-yl)benzoic acid, 2-(1H-pyrrol-1-yl)benzoic acid and 3-methylthiophene-2-carboxylic acid [Zender 2016]; structure of recombinant PqsE. The Protein possesses a metallo-beta-lactamase fold with an Fe(II)Fe(III) center in the active site. A copurified ligand is benzoate [Yu 2009]
Cloning in Pseudomonas aeruginosa: expression in Escherichia coli [Drees 2015]
Names used in Pseudomonas aeruginosa: pqsE [Zender 2016]; PA1000 [Yu 2009]

Protein in Pseudomonas aeruginosa UCBPP-PA14: A0A0H2Z6F6 [Drees 2015, Folch 2013]
Natural substrates and products in Pseudomonas aeruginosa UCBPP-PA14: 2-aminobenzoylacetyl-CoA + H2O -> 2-aminobenzoylacetate + CoA [Drees 2015]; no substrates: anthraniloyl-CoA (or benzoyl-CoA), malonyl-CoA and octanoyl-CoA [Drees 2015]
Substrates and products in Pseudomonas aeruginosa UCBPP-PA14: acetoacetyl-CoA + H2O -> 3-oxobutanoic acid + CoA [Drees 2015]; cysteamine S-phosphate + H2O -> cysteamine + phosphate [Drees 2015]; S-ethyl-acetothioacetate + H2O -> 3-oxobutanoic acid + thioethanol [Drees 2015]

Protein in Pseudomonas aeruginosa DSM 22644: pqsE (P20581) [Zender 2016, Yu 2009]
Substrates and products in Pseudomonas aeruginosa DSM 22644: 2-aminobenzoylacetyl-CoA + H2O -> 2-aminobenzoylacetate + CoA [Yu 2009]; the enzyme slowly hydrolyzes phosphodiesters including single- and double-strandedDNA as well as mRNA and also the thioester S-(4-nitrobenzoyl)mercaptoethane. No substrates: acetyl-CoA, malonyl-CoA, benzoyl-CoA, L-lactoylglutathione [Yu 2009]; S-(4-nitrobenzoyl)mercaptoethane + H2O -> 4-nitrobenzoate + mercaptoethane [Yu 2009]

References:
[Zender 2016] Zender, M.; Witzgall, F.; Drees, S.L.; Weidel, E.; Maurer, C.K.; Fetzner, S.; Blankenfeldt, W.; Empting, M.; Hartmann, R.W. Dissecting the multiple roles of PqsE in Pseudomonas aeruginosa virulence by discovery of small tool compounds (2016), ACS Chem. Biol., 11, 1755-1763.
[Yu 2009] Yu, S.; Jensen, V.; Seeliger, J.; Feldmann, I.; Weber, S.; Schleicher, E.; Haeussler, S.; Blankenfeldt, W. Structure elucidation and preliminary assessment of hydrolase activity of PqsE, the Pseudomonas quinolone signal (PQS) response protein (2009), Biochemistry, 48, 10298-10307.
[Drees 2015] Drees, S.L.; Fetzner, S. PqsE of Pseudomonas aeruginosa acts as pathway-specific thioesterase in the biosynthesis of alkylquinolone signaling molecules (2015), Chem. Biol., 22, 611-618.
[Folch 2013] Folch, B.; Deziel, E.; Doucet, N. Systematic mutational analysis of the putative hydrolase PqsE: toward a deeper molecular understanding of virulence acquisition in Pseudomonas aeruginosa (2013), PLoS ONE, 8, e73727.